Pathway figure: Executive control circuitry
Paper: Functional architecture of executive control and associated event-related potentials in macaques. Amirsaman Sajad, et al. Nat Commun. 2022;13:6270. PMC9586948, F7

Caption: Conflict (orange), Event Timing (dark blue), and Goal Maintenance (dark red) neurons are illustrated with selected anatomical connections and laminar densities of calretinin (CR), calbindin (CB), and parvalbumin (PV) neurons and of D1 and D2 receptors (right). Dopamine projections from SNpc and VTA modulate all computations in SEF. Left, Conflict signal can arise through coincident inputs of gaze-holding (STOP, dark red) and gaze-shifting neurons (GO, green) directly from FEF and indirectly via thalamus from SC terminating in L2 and L3. Conflict signals integrated across apical and basal dendrites can be sent to multiple cortical and subcortical structures. Right, Schematic profiles of Event Timing and Goal Maintenance activity with numbered phases. Event Timing neurons can receive inputs from DLPFC and ACC informing them about an upcoming event. Ramping results from recurrent connections (1, dark blue). SEF can receive information about the stop-signal appearance and successful stopping from VLPFC and DLPFC and from Conflict neurons. This signal can suppress the ramping activity via inhibitory connections onto Event Timing neurons (2, dark blue), resetting these neurons for the next ramping phase (3, dark blue), which is terminated by the appearance of the feedback tone (4). Event Timing neurons can project to the caudate nucleus (CN) to inform the fronto-striatal reinforcement learning loop about experienced event timing. Goal Maintenance neurons can delay unwanted movement through the push-pull basal ganglia circuitry. Pyramidal neurons can project to the indirect (D2) pathway and inhibitory neurons can project to other pyramidal neurons, unobserved in this study (gray), that project to the direct (D1) pathway. Inputs from DLPFC and ACC terminating in L2/3 can inform SEF of the anticipated timing of task events for successful completion of the task based on the experienced SSD. These inputs can produce the phasic response in Goal Maintenance neurons (1, red) followed by persisting activity via recurrent connections with balanced excitation and inhibition (2, red). The feedback tone, integrated with the task rule from DLPFC, terminates operant control on behavior through CR and CB inhibition of the sustained activity (3). Further details in the text.
